Reaction: indole-5,6-quinone + 2 H2O = 5,6-dihydroxyindole + O2
Not balanced or not checked.
Compounds:
- indole-5,6-quinone (MNXM5183; chebi:27406), C8H5NO2, charge 0, SMILES O=C1C=C2C=CNC2=CC1=O
- H2O (WATER; mnx:WATER), H2O, charge 0, SMILES [H]O[H]
- 5,6-dihydroxyindole (MNXM730705; chebi:27404), C8H7NO2, charge 0, SMILES OC1=C(O)C=C2NC=CC2=C1
- O2 (MNXM735438; chebi:15379), O2, charge 0, SMILES O=O

The same reaction in each source database:
- ModelSEED: O2 + 2 H+ + DHI = 2 H2O + Indole-5,6-quinone

Names: RXN-11404.c

Source identifiers: ModelSEED rxn21786
MetaNetX MNXR176022
